MNXR199533: fructosyl amine oxidase (glucosone-forming)

Reaction: an N-(1-deoxy-D-fructos-1-yl)amine (MNXM1562763) + O2 (MNXM735438) + H2O (WATER) = D-glucosone (MNXM7244) + a primary amine (MNXM730110) + H2O2 (MNXM732620)
Not balanced or not checked.
EC numbers: 1.5.3.25 (fructosyl amine oxidase (glucosone-forming))

The same reaction in each source database:
- MetaCyc RXN-22783: an N-(1-deoxy-D-fructos-1-yl)amine + dioxygen + H2O => D-glucosone + a primary amine + hydrogen peroxide
